EC 1.1.99.1: choline dehydrogenase (BRENDA) (part 1 of 2)
Reaction: choline + acceptor = Betaine aldehyde + reduced acceptor
Class: Oxidoreductases > Acting on the CH-OH group of donors > With unknown physiological acceptors
Synonyms: Cdh, CHD, CHDH, ChoDH, choline dehydrogenase, choline oxidase, choline-cytochrome c reductase, choline:(acceptor) oxidoreductase, dehydrogenase, choline, oxidase, choline
BRENDA pathways: glycine betaine biosynthesis
KEGG pathways: Glycine, serine and threonine metabolism
MetaCyc pathways: choline degradation I; choline degradation II; glycine betaine biosynthesis I (Gram-negative bacteria)

Ameyama, M.; Shinagawa, E.; Matsushita, K.; Takimoto, K.; Nakashima, K.; Adachi, O. Mammalian choline dehydrogenase is a quinoprotein (1985), Agric. Biol. Chem., 49, 3623-3626.
Organisms: Canis lupus familiaris
Substrates and products: choline + acceptor -> betaine aldehyde + reduced acceptor (electron acceptor: 2,6-dichlorophenolindophenol); choline + acceptor -> betaine aldehyde + reduced acceptor (electron acceptor: phenazine methosulfate); choline + acceptor -> betaine aldehyde + reduced acceptor (choline is the sole substrate)
Cofactors: pyrroloquinoline quinone (as prosthetic group)
Activators (+): pyrroloquinoline quinone (as prosthetic group)
Inhibitors (-): Semicarbazide
KM: 4.8 mM for choline
Localisation: mitochondrion
Source tissue: liver
pH optimum: 7.5-8
Stability: detergents, e.g. Brij 58, Triton X-100, cholate, deoxycholate or beta-octylglucoside stabilize
Purification: using 0.5% Brij 58 treatment, column chromatography on DEAE-cellulose and gel filtration on Toyopearl HW-60S

Rendina, G.; Singer, T.P. Studies on choline dehydrogenase (1959), J. Biol. Chem., 234, 1605-1610.
Organisms: Rattus norvegicus
Substrates and products: choline + acceptor -> betaine aldehyde + reduced acceptor (acceptor O2: 73% relative activity to phenazine methosulfate); choline + acceptor -> betaine aldehyde + reduced acceptor (acceptor 2,6-dichlorophenolindophenol: 27% relative activity to phenazine methosulfate); choline + acceptor -> betaine aldehyde + reduced acceptor (cytochrome c, ferricyanide, methylene blue and 2,6-dichlorophenolindophenol show no direct reaction with the enzyme); choline + acceptor -> betaine aldehyde + reduced acceptor (acceptor methylene blue: 4% relative activity to phenazine methosulfate); choline + acceptor -> betaine aldehyde + reduced acceptor (acceptor cytochrome c: 63% relative activity to phenazine methosulfate); choline + acceptor -> betaine aldehyde + reduced acceptor (acceptor: phenazine methosulfate, 100% relative activity); choline + acceptor -> betaine aldehyde + reduced acceptor (electron acceptor: phenazine methosulfate); choline + acceptor -> betaine aldehyde + reduced acceptor (acceptor ferricyanide: 42% relative activity to phenazine methosulfate)
Cofactors: the enzyme requires no readily dissociable coenzyme for activity
KM: 7 mM for choline (electron acceptor: phenazine methosulfate)
Localisation: mitochondrion
Source tissue: liver
pH optimum: 7.6-8.2 (crude enzyme extract)
Thermal stability: 60 °C (3 min, pH 7, 63% inactivation)
Stability: 25 cycles of freezing/thawing cause 40% loss of activity
Storage: -15°C, pH 7.4 as mitochondrial acetone powder, 20% loss of activity after 6 days; -15°C, pH 7.4 in extracts, 13% loss of activity after 6 days

Barrett, M.C.; Dawson, A.P. The reaction of choline dehydrogenase with some electron acceptors (1975), Biochem. J., 151, 677-683.
Organisms: Rattus norvegicus
Reaction and mechanism: choline + acceptor = betaine aldehyde + reduced acceptor (mechanism)
Substrates and products: choline + 2,6-dichlorophenolindophenol <=> betaine aldehyde + reduced 2,6-dichlorophenolindophenol; choline + acceptor -> betaine aldehyde + reduced acceptor (acceptor: ubiquinone-2); choline + acceptor -> betaine aldehyde + reduced acceptor (electron acceptor: 2,6-dichlorophenolindophenol); choline + acceptor -> betaine aldehyde + reduced acceptor (electron acceptor: phenazine methosulfate); choline + acceptor -> betaine aldehyde + reduced acceptor (electron acceptor: p-benzoquinone); choline + p-benzoquinone <=> betaine aldehyde + reduced p-benzoquinone; choline + phenazine methosulfate <=> betaine aldehyde + reduced phenazine methosulfate
KM: 0.18 mM for phenazine methosulfate (at 10 mM choline); 0.83 mM for p-benzoquinone (at 10 mM choline); 1 mM for 2,6-dichlorophenolindophenol (at 10 mM choline)
Localisation: mitochondrion
Source tissue: liver
Stability: glycerol, 30%, stabilizes partially purified enzyme

Tsuge, H.; Nakano, Y.; Onishi, H.; Futamura, Y.; Ohashi, K. A novel purification and some properties of rat liver mitochondrial choline dehydrogenase (1980), Biochim. Biophys. Acta, 614, 274-284.
Organisms: Rattus norvegicus
Natural substrates and products: choline + coenzyme Q1 -> betaine aldehyde + reduced coenzyme Q1 (mitochondrial oxidation of choline)
Substrates and products: choline + acceptor <=> betaine aldehyde + reduced acceptor (the enzyme can use only choline and betaine aldehyde); choline + acceptor <=> betaine aldehyde + reduced acceptor (absolute requirement for an electron acceptor other than O2); choline + acceptor <=> betaine aldehyde + reduced acceptor (reverse reaction at 5.2% of forward reaction); choline + acceptor <=> betaine aldehyde + reduced acceptor (coenzyme Q, primary electron acceptor in vivo); choline + acceptor <=> betaine aldehyde + reduced acceptor (electron acceptor: phenazine methosulfate); choline + acceptor <=> betaine aldehyde + reduced acceptor (not: 2-dimethylaminoethanol, monoethanolamine); choline + phenazine methosulfate <=> betaine aldehyde + reduced phenazine methosulfate
Cofactors: coenzyme Q (primary electron acceptor in vivo)
Activators (+): coenzyme Q (primary electron acceptor in vivo)
Inhibitors (-): 2-Dimethylaminoethanol; Betaine aldehyde (choline dehydrogenase activity); DL-3-hydroxybutyrate (at 16.7 mM acts as weak inhibitor); Monoethanolamine; Semicarbazide
Ki: 1 mM for 2-Dimethylaminoethanol (inhibits the enzyme competitively); 3.3 mM for Betaine aldehyde (inhibits the oxidation of choline competitively)
KM: 1.1 mM for phenazine methosulfate (with choline); 3.1 mM for Betaine aldehyde (at 1 mM phenazine methosulfate); 7 mM for choline (electron acceptor: phenazine methosulfate)
Specific activity: 6.3 µmol/min/mg
Localisation: mitochondrion
Source tissue: liver
pH optimum: 9
Temperature optimum: 45 °C
Stability: repeated freezing and thawing: rapid loss of activity
Storage: -15°C, 50% loss of activity, 1 month; -20°C, stable, partially purified enzyme
Purification: using column chromatography of the chemically modified enzyme with 5,5'-dithiobis(2-nitrobenzoic acid) on DEAE-Sepharose CL-6B and choline-Sepharose 4B with C3-spacer, subsequent release of the thionitrobenzoate with dithiothreitol, and a second column chromatography on DEAE-Sepharose CL-6B in the presence of 0.1% Triton X-100

Nagasawa, T.; Mori, N.; Tani, Y.; Ogata, K. Characterization of choline dehydrogenase from Pseudomonas aeruginosa A-16 (1976), Agric. Biol. Chem., 40, 2077-2084.
Organisms: Pseudomonas aeruginosa, Pseudomonas aeruginosa A-16
Protein: A-16 strain [Pseudomonas aeruginosa, Pseudomonas aeruginosa A-16]
Substrates and products: choline + acceptor -> betaine aldehyde + reduced acceptor (acceptor 3-(4,5-dimethylthiazolyl-2-)-2,5-diphenyltetrazolium bromide, particulate enzyme: 12.4% relative activity to phenazine methosulfate) [Pseudomonas aeruginosa, Pseudomonas aeruginosa A-16]; choline + acceptor -> betaine aldehyde + reduced acceptor (cytochrome c, particulate enzyme: 3.1% relative activity to phenazine methosulfate) [Pseudomonas aeruginosa, Pseudomonas aeruginosa A-16]; choline + acceptor -> betaine aldehyde + reduced acceptor (acceptor ferricyanide, particulate enzyme: 112% relative activity to phenazine methosulfate) [Pseudomonas aeruginosa, Pseudomonas aeruginosa A-16]; choline + acceptor -> betaine aldehyde + reduced acceptor (acceptor 2,6-dichlorophenolindophenol, particulate enzyme: 3.2% relative activity to phenazine methosulfate) [Pseudomonas aeruginosa, Pseudomonas aeruginosa A-16]; choline + acceptor -> betaine aldehyde + reduced acceptor (acceptor: phenazine methosulfate, 100% relative activity) [Pseudomonas aeruginosa, Pseudomonas aeruginosa A-16]; choline + acceptor -> betaine aldehyde + reduced acceptor (electron acceptor: phenazine methosulfate) [Pseudomonas aeruginosa]; choline + phenazine methosulfate <=> betaine aldehyde + reduced phenazine methosulfate [Pseudomonas aeruginosa]
Cofactors: the enzyme requires no readily dissociable coenzyme for activity [Pseudomonas aeruginosa]
Inhibitors (-): AgNO3 (1 mM causes 100% inhibition) [Pseudomonas aeruginosa]; Benzyltrimethylammonium chloride (slight) [Pseudomonas aeruginosa]; Betaine hydrochloride (slight) [Pseudomonas aeruginosa]; CuSO4 (1 mM causes 100% inhibition) [Pseudomonas aeruginosa]; dimethylglycine (slight) [Pseudomonas aeruginosa]; DL-Carnitine hydrochloride (slight) [Pseudomonas aeruginosa]; glycine (slight) [Pseudomonas aeruginosa]; HgCl2 (1 mM causes 100% inhibition) [Pseudomonas aeruginosa]; iodoacetic acid [Pseudomonas aeruginosa]; KCN (1 mM inhibits) [Pseudomonas aeruginosa]; Mercuric acetate [Pseudomonas aeruginosa]; MnCl2 (1 mM causes 100% inhibition) [Pseudomonas aeruginosa]; p-chloromercuribenzoate [Pseudomonas aeruginosa]; Phenyltriethylammonium iodide (slight) [Pseudomonas aeruginosa]; Tetra-n-butylammonium iodide (slight) [Pseudomonas aeruginosa]; Tetra-n-propylammonium iodide (slight) [Pseudomonas aeruginosa]; Tetraethylammonium iodide (slight) [Pseudomonas aeruginosa]; Tetramethylammonium iodide (slight) [Pseudomonas aeruginosa]; Triethylbenzylammonium iodide (slight) [Pseudomonas aeruginosa]
KM: 0.14 mM for phenazine methosulfate [Pseudomonas aeruginosa]; 1.7 mM for choline [Pseudomonas aeruginosa]
Localisation: particle-bound [Pseudomonas aeruginosa]
pH optimum: 9 [Pseudomonas aeruginosa]
pH range: 7.5-10 (about 50% of activity maximum at pH 7.5 and pH 10.0) [Pseudomonas aeruginosa]
Thermal stability: 35 °C (10 min, pH 8.3, 10% loss of activity) [Pseudomonas aeruginosa]; 40 °C (10 min, pH 8.3, 50% loss of activity) [Pseudomonas aeruginosa]; 50 °C (10 min, pH 8.3, 100% loss of activity) [Pseudomonas aeruginosa]
Storage: -20°C , stable [Pseudomonas aeruginosa]; 5°C, pH 7.4, complete loss of activity, partially purified enzyme, 5-6 days [Pseudomonas aeruginosa]
Purification: partial, using Triton-treatment, chloroform-treatment and column chromatography on Sepharose 6B [Pseudomonas aeruginosa]

Nagasawa, T.; Kawabata, Y.; Tani, Y.; Ogata, K. Choline dehydrogenase of Pseudomonas aeruginosa A-16 (1975), Agric. Biol. Chem., 39, 1513-1514.
Organisms: Pseudomonas aeruginosa, Pseudomonas aeruginosa A-16
Protein: A-16 strain [Pseudomonas aeruginosa, Pseudomonas aeruginosa A-16]
Substrates and products: choline + acceptor -> betaine aldehyde + reduced acceptor [Pseudomonas aeruginosa, Pseudomonas aeruginosa A-16]
Inhibitors (-): NaCN (1 mM inhibits) [Pseudomonas aeruginosa]
Localisation: particle-bound [Pseudomonas aeruginosa]
pH stability: 8-9.5 (10 min, 37°C, stable) [Pseudomonas aeruginosa]
Thermal stability: 37 °C (10 min, pH 8.0-9.5, stable) [Pseudomonas aeruginosa]

Bater, A.J.; Venables, W.A. The characterisation of inducible dehydrogenases specific for the oxidation of D-alanine, allohydroxy-D-proline, choline and sarcosine as peripheral membrane proteins in Pseudomonas aeruginosa (1977), Biochim. Biophys. Acta, 468, 209-226.
Organisms: Pseudomonas aeruginosa
Substrates and products: choline + acceptor -> betaine aldehyde + reduced acceptor (electron acceptor: 2,6-dichlorophenolindophenol); choline + acceptor -> betaine aldehyde + reduced acceptor (electron acceptor: phenazine methosulfate)
Localisation: membrane (peripheral membrane protein)
Molecular weight: 145000 Da (calculated from density gradient profiles and comparison with catalase)

Russell, R.; Scopes, R.K. Use of hydrophobic chromatography for purification of the membrane-located choline dehydrogenase from a Pseudomonas strain (1994), Bioseparation, 4, 279-284.
Organisms: Pseudomonas aeruginosa, Pseudomonas aeruginosa C10
Protein: C10 strain [Pseudomonas aeruginosa, Pseudomonas aeruginosa C10]
Substrates and products: choline + acceptor -> betaine aldehyde + reduced acceptor (electron acceptor: phenazine methosulfate) [Pseudomonas aeruginosa, Pseudomonas aeruginosa C10]
Cofactors: pyrroloquinoline quinone [Pseudomonas aeruginosa]
KM: 2 mM for choline (in the presence of 0.05 mM phenazine methosulfate) [Pseudomonas aeruginosa]
Specific activity: 67 µmol/min/mg [Pseudomonas aeruginosa]
Localisation: membrane [Pseudomonas aeruginosa]
Subunits: monomer (1 * 66000, SDS-PAGE) [Pseudomonas aeruginosa]
Molecular weight: 60000-70000 Da (gel filtration) [Pseudomonas aeruginosa]; 66000 Da (1 * 66000, SDS-PAGE) [Pseudomonas aeruginosa]
Purification: using column chromatography on thio-hexyl and on an anion exchanger [Pseudomonas aeruginosa]

Holmstrom, K.O.; Somersalo, S.; Mandal, A.; Palva, T.E.; Welin, B. Improved tolerance to salinity and low temperature in transgenic tobacco producing glycine betaine (2000), J. Exp. Bot., 51, 177-185.
Organisms: Nicotiana tabacum
Substrates and products: choline + acceptor -> betaine aldehyde + reduced acceptor
Subunits: ? * 62000, SDS-PAGE
Molecular weight: 62000 Da (? * 62000, SDS-PAGE)
Cloning: transformed with the chimeric betA gene from Escherichia coli to betaine-producing tobacco

Gadda, G.; McAllister-Wilkins, E.E. Cloning, expression, and purification of choline dehydrogenase from the moderate halophile Halomonas elongata (2003), Appl. Environ. Microbiol., 69, 2126-2132.
Organisms: Halomonas elongata
Protein: halophil
Natural substrates and products: choline + 2 acceptor + H2O -> glycine-betaine + 2 reduced acceptor + H+ (four electron oxidation with betaine aldehyde as intermediate, provides glycine-betaine as compatible solute)
Substrates and products: betaine aldehyde + phenazine methosulfate -> glycine-betaine + ?; choline + 2 acceptor + H2O -> glycine-betaine + 2 reduced acceptor + H+ (four electron oxidation with betaine aldehyde as intermediate); choline + acceptor + phenazine methosulfate -> betaine aldehyde + ?
Cofactors: FAD and pyrroloquinoline quinone has no effect on activity
Specific activity: 1.8 µmol/min/mg (purified enzyme, pH 7.0, 25°C)
Storage: -20°C, phosphate buffer, pH 7.0, 2 M sorbitol, 20% glycerol
Cloning: expressed in Escherichia coli OrigamiB(DE3)pLysS
Purification: partial

Huang, S.; Lin, Q. Functional expression and processing of rat choline dehydrogenase precursor (2003), Biochem. Biophys. Res. Commun., 309, 344-350.
Organisms: Rattus norvegicus
Protein: Chdh (Q6UPE0)
Natural substrates and products: choline + acceptor -> betaine aldehyde + reduced acceptor (connects choline to the respiratory chain)
Substrates and products: choline + acceptor -> betaine aldehyde + reduced acceptor
Cofactors: FAD
Metals and ions: iron sulfur cluster
Specific activity: 0.041 µmol/min/mg (enzyme from rat liver mitochondria); 0.047 µmol/min/mg (recombinant enzyme from yeast mitochondria)
Localisation: mitochondrion (inner membrane)
Source tissue: liver
Cloning: expressed in Saccharomyces cerevisiae INVSC2as GFP fusion protein

Slow, S.; Garrow, T.A. Liver choline dehydrogenase and kidney betaine-homocysteine methyltransferase expression are not affected by methionine or choline intake in growing rats (2006), J. Nutr., 136, 2279-2283.
Organisms: Rattus norvegicus
Protein: Sprague-Dawley rats
Natural substrates and products: the enzyme is responsible for the two-step choline oxidation to betaine together with the betaine-homocysteine methyltransferase
Activators (+): the enzyme expression is not affected by methionine or choline intake in liver, overview
Inhibitors (-): the enzyme expression is not affected by methionine or choline intake in liver, overview
Source tissue: kidney; liver
Names used: CHDH

Treberg, J.R.; Driedzic, W.R. The accumulation and synthesis of betaine in winter skate (Leucoraja ocellata) (2007), Comp. Biochem. Physiol. A, 147, 475-483.
Organisms: Leucoraja ocellata
Natural substrates and products: choline + acceptor -> betaine aldehyde + reduced acceptor
Substrates and products: choline + acceptor -> betaine aldehyde + reduced acceptor (effects of food-deprivation on betaine accumulation and the levels of betaine synthesizing enzymes)
Specific activity: effects of food deprivation on betaine accumulation, betaine of marginal importance as an intracellular osmolyte in this species
Localisation: mitochondrion (metabolic organization of betaine synthesis comparable to those of other vertebrates)
Source tissue: kidney (major site of betaine synthesis); liver (major site of betaine synthesis)
Names used: ChoDH

Konstantinova, S.V.; Tell, G.S.; Vollset, S.E.; Nygard, O.; Bleie, O.; Ueland, P.M. Divergent associations of plasma choline and betaine with components of metabolic syndrome in middle age and elderly men and women (2008), J. Nutr., 138, 914-920.
Organisms: Homo sapiens
Protein: CHDH (Q8NE62)
Natural substrates and products: choline + acceptor -> betaine aldehyde + reduced acceptor
Substrates and products: choline + acceptor -> betaine aldehyde + reduced acceptor (relation of plasma choline and betaine to cardiovascular risk factors, mitochondrial choline dehydrogenase pathway)
Specific activity: population-based study, unfavorable cardiovascular risk factor profile associated with high choline and low betaine concentrations, choline and betaine associated in opposite directions with key components of metabolic syndrome, disruption of mitochondrial choline dehydrogenase pathway
Localisation: mitochondrion
Source tissue: blood plasma (choline and betaine levels)
Application: medicine (population-based study, relation of plasma choline and betaine to smoking, physical activity, BMI, percent body fat, waist circumference, blood pressure, serum lipids and glucose)
Names used: ChoDH

Clow, K.A.; Treberg, J.R.; Brosnan, M.E.; Brosnan, J.T. Elevated tissue betaine contents in developing rats are due to dietary betaine, not to synthesis (2008), J. Nutr., 138, 1641-1646.
Organisms: Rattus norvegicus
Substrates and products: choline + acceptor -> betaine aldehyde + reduced acceptor
Cofactors: FAD
Source tissue: hepatocyte; kidney; liver
Names used: choline dehydrogenase

Duan, X.; Song, Y.; Yang, A.; Zhang, J. The transgene pyramiding tobacco with betaine synthesis and heterologous expression of AtNHX1 is more tolerant to salt stress than either of the tobacco lines with betaine synthesis or AtNHX1 (2009), Physiol. Plant., 135, 281-295.
Organisms: Escherichia coli
Names used: choline dehydrogenase

Johnson, A.R.; Craciunescu, C.N.; Guo, Z.; Teng, Y.W.; Thresher, R.J.; Blusztajn, J.K.; Zeisel, S.H. Deletion of murine choline dehydrogenase results in diminished sperm motility (2010), FASEB J., 24, 2752-2761.
Organisms: Mus musculus
Substrates and products: choline + acceptor -> betaine aldehyde + reduced acceptor
Function: malfunction (deletion of choline dehydrogenase results in diminished sperm motility with abnormal mitochondrial morphology, but does not affect fetal viability or alter growth or liver, kidney, or muscle function. Loss of choline dehydrogenase activity results in decreased testicular betaine and increased choline and phosphocholine concentrations. Mitochondrial changes are also detected in liver, kidney, heart, and testis tissues. Chdh-deficient mice have increased plasma total homocysteine)
Expression: down-regulated (liver samples from Chdh-deficient mice have 37% of the CHDH activity measured in wild type samples)
Localisation: mitochondrial membrane
Source tissue: heart; kidney (highest activity); liver (highest activity); almost no activity is detected in brain and skeletal muscle; testis (highest activity)
Names used: CHDH

Rajan, L.; Joseph, T.; Thampuran, N.; James, R. Functional characterization and sequence analysis of choline dehydrogenase from Escherichia coli (2010), Genet. Eng. Biotechnol. J., 2010, 0000.
Organisms: Escherichia coli, Escherichia coli TCJAR023
Protein: A7LLT8 (isolated from a finfish, gene betA) [Escherichia coli, Escherichia coli TCJAR023]
Substrates and products: choline + phenazine methosulfate -> betaine aldehyde + reduced phenazine methosulfate [Escherichia coli, Escherichia coli TCJAR023]
Cofactors: phenazine methosulfate [Escherichia coli]
Function: metabolism (in Escherichia coli, the biosynthetic pathway for the production of glycine betaine from choline involves choline dehydrogenase (betA), betaine aldehyde dehydrogenase (betB), a putative regulator (betI) and a choline transporter (betT), the genes are clustered in the bet operon) [Escherichia coli]
Subunits: x * 61848, sequence calculation [Escherichia coli]
Molecular weight: 61848 Da (x * 61848, sequence calculation) [Escherichia coli]
pH optimum: 7 (assay at) [Escherichia coli]
pI: 5.45 (sequence calculation) [Escherichia coli]
Cloning: gene betA, DNA and amino acid sequence determination and analysis, sequence comparisons, expression in Escherichia coli strain M15/pREP4, subcloning in strain JM109 [Escherichia coli]
Purification: recombnant enzyme from Escherichia coli strain M15 by ammonium sulfate fractionation and anion exchange chromatography [Escherichia coli]

Johnson, A.R.; Lao, S.; Wang, T.; Galanko, J.A.; Zeisel, S.H. Choline dehydrogenase polymorphism rs12676 is a functional variation and is associated with changes in human sperm cell function (2012), PLoS ONE, 7, e36047.
Organisms: Homo sapiens
Protein: gene Chdh
Function: malfunction (mutant sperm produced by men who are show polymorphisms rs12676 have 40% and 73% lower ATP concentrations, respectively, in their sperm than controls. Variation rs12676 is associated with decreased CHDH protein in sperm and hepatocytes. A second single-nucleotide polymorphism located in the coding region of IL17BR, rs1025689, is linked to altered sperm motility characteristics and changes in choline metabolite concentrations in sperm)
Source tissue: sperm
Variants: G233T (naturally occuring mutation, identificatin of polymorphism rs12676, a non-synonymous SNP located in the CHDH coding region, which is associated with altered sperm motility patterns and dysmorphic mitochondrial structure in sperm, and is associated with increased susceptibility to dietary choline deficiency and risk of breast cancer, phenotye, overview)
Cloning: gene Chdh, DNA and amino acid sequence determination and analysis, polymorphism rs12676 genotyping, overview
Names used: CHDH

AnbuRajan, L.; Sindhuja, S.; Rajalakshmi, Y.; Umashankar, V. Cloning of choline dehydrogenase from Escherichia coli: its polynucleotide and polypeptide analysis (2011), Res. J. Microbiol., 6, 297-303.
Organisms: Escherichia coli
Protein: C1KFX7 (isolated from salted shark, Scoliodon sp., gene betA)
Substrates and products: choline + phenazine methosulfate -> betaine aldehyde + reduced phenazine methosulfate
Cofactors: phenazine methosulfate
Function: metabolism in Escherichia coli, the biosynthetic pathway for the production of glycine betaine from choline involves choline dehydrogenase (betA), catalyzing the first step of the biosynthetic pathway, and betaine aldehyde dehydrogenase (betB), a putative regulator (betI) and a choline transporter (betT), the genes are clustered in the bet operon Escherichia coli
Subunits: x * 61848, sequence calculation; More secondary structure analysis, overview
Molecular weight: 61848 x * 61848, sequence calculation
Cloning: gene betA, DNA and amino acid sequence determination and analysis, sequence comparisons, expression in Escherichia coli strain JM109 Escherichia coli

Salvi, F.; Gadda, G. Human choline dehydrogenase medical promises and biochemical challenges (2013), Arch. Biochem. Biophys., 537, 243-252 .
Organisms: Homo sapiens, Rattus norvegicus
Protein: CHDH (Q8NE62) [Homo sapiens]; Chdh (Q6UPE0) [Rattus norvegicus]
Reaction and mechanism: choline + acceptor = betaine aldehyde + reduced acceptor (pingpong BiBi steady state kinetic mechanism of partially purified rat CHD) [Rattus norvegicus]
Natural substrates and products: choline + acceptor <=> betaine aldehyde + reduced acceptor [Rattus norvegicus]; choline + acceptor -> betaine aldehyde + reduced acceptor [Homo sapiens]
Substrates and products: the enzyme is specific for choline or betaine aldehyde as substrate, substrate specificity, overview [Rattus norvegicus]
Cofactors: oxygen is not the preferred electron acceptor even though the enzyme is able to utilize it. Phenazine methosulfate can act as artificial cofactor. Cytochrome c and ferricyanide give poor activity [Rattus norvegicus]
Function: evolution (the enzyme belongs to the glucose-methanol-choline (GMC) enzyme oxidoreductase enzyme superfamily, members of the family contain a glycine box. Other members of the family all use FAD as cofactor, overall structures and active sites of members of the GMC oxidoreductase enzyme superfamily, overview) [Rattus norvegicus, Homo sapiens]; malfunction (the enzyme is associated with male infertility. Absence of CHD enzyme activity causes diminished sperm motility, and mitochondrial alterations are described in testis as well as liver, kidney and heart. Impairments in human CHD activity are associated with homocysteinuria, an accumulation of homocysteine that represents an independent risk factor for cardiovascular diseases. It exists a correlation between high concentrations of choline, low concentrations of glycine betaine in blood and a high-risk profile for cardiovascular disease. Choline deficiency the brain may degrade the membrane phospholipids of the neurons in order to recycle choline for the production of acetylcholine. Choline is involved in the global hypomethylation of hepatic DNA of rats fed a low choline diet, different rate of development of the hippocampus in the fetal brains of rodent models in the case of low and high maternal choline intake. The folate content in the liver of choline deficient rats decreases by 31% compared to control rats) [Rattus norvegicus]; malfunction (the enzyme is associated with male infertility. Absence of CHD enzyme activity causes diminished sperm motility, and mitochondrial alterations are described in testis as well as liver, kidney and heart. Impairments in human CHD activity are associated with homocysteinuria, an accumulation of homocysteine that represents an independent risk factor for cardiovascular diseases. It exists a correlation between high concentrations of choline, low concentrations of glycine betaine in blood and a high-risk profile for cardiovascular disease. Choline deficiency the brain may degrade the membrane phospholipids of the neurons in order to recycle choline for the production of acetylcholine. Localization of Leu78 is relevant to the polymorphism rs12676 associated with male infertility and increased risk factor for breast cancer, on the surface of the enzyme) [Homo sapiens]; rapid turnover of choline when administered as a drug, about 50% of injected choline are directly eliminated via liver and kidney. Structure homology modeling [Rattus norvegicus, Homo sapiens]; physiological function (the enzyme oxidizes choline. The regulation of the concentration of choline in tissues and blood is very important as choline plays key roles in different pathways. Choline is involved in the epigenetic regulation of gene expression through DNA methylation, in the biosynthesis of lipoproteins and membrane phospholipids and in the biosynthesis of the neurotransmitter acetylcholine. It is therefore important for the integrity of cell membranes, lipid metabolism and nerve function. Choline is considered an important nutrient for fetal and brain development, and choline is a constituent of phospholipids involved in signal transduction, such as phosphatidylcholine and plasmalogen, and of the phospholipid platelet activating factor. The metabolism of choline is also interrelated with the metabolism of folate. CHD is important for the catabolic utilization of choline when the latter is administered as a pharmacological agent, because choline is involved in the stimulation of cholinergic neuronal activity and in restoring phosphatidylcholine levels in the neuronal membrane, thus displaying a neuroprotective action relevant for diseases such as memory and cognitive deficits. CHD, predominantly active in the two main detoxifying organs liver and kidney, determines the half-life of choline in blood. The metabolic oxidation of choline is related to the risk of developing breast cancer) [Rattus norvegicus, Homo sapiens]
Localisation: mitochondrial inner membrane (a nuclear-encoded, membrane-located, mitochondrial enzyme) [Rattus norvegicus]; mitochondrial inner membrane (a nuclear-encoded, membrane-located, mitochondrial enzyme. Human CHD is not an integral membrane protein, but associated to the membrane) [Homo sapiens]
Source tissue: kidney [Rattus norvegicus, Homo sapiens]; liver [Rattus norvegicus, Homo sapiens]; CHD is predominantly active in the two main detoxifying organs liver and kidney [Rattus norvegicus, Homo sapiens]
Post-translational modification: proteolytic modification (CHD contains an N-terminal cleavable mitochondrial targeting presequence of 34 amino acids and two cleavage sites may be present for recognition and processing by mitochondrial processing protease and inner membrane protease, mature CHD begins with amino acid 35) [Rattus norvegicus]
Variants: L78X (localization of Leu78, which is relevant to the polymorphism rs12676 associated with male infertility and increased risk factor for breast cancer, on the surface of the enzyme. Such a replacement of a hydrophobic residue with a positively charge one would locally alter the polarity of the enzyme surface, perhaps decreasing the stability of the enzyme) [Homo sapiens]
Subunits: structure homology modeling [Rattus norvegicus, Homo sapiens]
pH range: increase in the specific activity of the enzyme with choline at alkaline pH [Rattus norvegicus]
Stability: high instability of the enzyme once it is removed from the inner mitochondrial membrane [Rattus norvegicus, Homo sapiens]
Cloning: gene Chdh, phylogenetic tree [Rattus norvegicus]; gene CHDH, phylogenetic tree, recombinant expression in Escherichia coli [Homo sapiens]
Purification: from rat liver mitochondria, purification methods, overview [Rattus norvegicus]; recombinant enzyme from Escherichia coli [Homo sapiens]
Application: diagnostics (study of prognostic biomarkers for breast cancer identifies the expression of CHD among three human genes controlled by estrogens, and shows that this is a strong predictor of the outcome of treatment with tamoxifen in early-stage (ER)-positive breast cancer patients) [Rattus norvegicus, Homo sapiens]
Names used: CHD [Rattus norvegicus, Homo sapiens]; CHDH [Rattus norvegicus, Homo sapiens]

Park, S.; Choi, S.G.; Yoo, S.M.; Son, J.H.; Jung, Y.K. Choline dehydrogenase interacts with SQSTM1/p62 to recruit LC3 and stimulate mitophagy (2014), Autophagy, 10, 1906-1920 .
Organisms: Homo sapiens, Mus musculus
Protein: CHDH (Q8NE62) [Homo sapiens]; Chdh (Q8BJ64) [Mus musculus]
Natural substrates and products: choline + acceptor <=> betaine aldehyde + reduced acceptor [Homo sapiens, Mus musculus]
Cofactors: the enzyme has 3 functional domains, named FAD/NAD(P)-binding domain 1 (FB1, residues 39 to 326), FAD-linked reductase domain (RD, residues 333 to 515) and FAD/NAD(P)-binding domain 2 (FB2, residues 511 to 574) [Homo sapiens]
Function: malfunction (downregulation of CHDH expression abolishes the colocalization of MAP1LC3B/LC3B (LC3) with mitochondria) [Mus musculus]; malfunction (knockdown of CHDH expression impairs CCCP-induced mitophagy and PARK2/parkin-mediated clearance of mitochondria in mammalian cells, including HeLa cells. Conversely, overexpression of CHDH accelerates PARK2-mediated mitophagy) [Homo sapiens]; CHDH appears to have a mitochondria-targeting sequence at its N-terminus (residues 1 to 38) and 3 functional domains, named FAD/NAD(P)-binding domain 1 (FB1, residues 39 to 326), FAD-linked reductase domain (RD, residues 333 to 515) and FAD/NAD(P)-binding domain 2 (FB2, residues 511 to 574) [Homo sapiens]; physiological function (in SN4741 dopaminergic cells, CHDH plays a role during mitophagy triggered by 1-methyl-4-phenylpyridinium (MPPC), a Parkinsonism-causing reagent. Like CCCP, treatment with MPPC induces a significant level (30.0%) of colocalization of MAP1LC3B/LC3B (LC3) with mitochondria in SN4741 cells. CHDH is essential in the mitophagy of SN4741 dopaminergic neurons following exposure to MPPC) [Mus musculus]; physiological function (pivotal role of CHDH in mitophagy. CHDH is required for mitophagy in which CHDH interacts with SQSTM1, a mitophagic adaptor molecule, and subsequently facilitates the recruitment of MAP1LC3B/LC3B (LC3) into the mitochondria. CHDH is not a substrate of PARK2 but interacts with SQSTM1 independently of PARK2 to recruit SQSTM1 into depolarized mitochondria. The FB1 domain of CHDH is exposed to the cytosol and is required for the interaction with SQSTM1, and overexpression of the FB1 domain only in cytosol reduces CCCP-induced mitochondrial degradation via competitive interaction with SQSTM1. CHDH is required for PARK2-mediated mitophagy for the recruitment of SQSTM1 and LC3 onto the mitochondria for cargo recognition. CHDH overexpression enhances CCCP-induced clearance of mitochondria. But the expression level of CHDH does not affect the stability of PINK1 protein, although CCCP treatment stabilizes PINK1 in mitochondria. Mitophagic activity of CHDH is independent of CDH enzyme activity) [Homo sapiens]
Localisation: mitochondrial membrane [Mus musculus]; mitochondrial membrane (CHDH appears to have a mitochondria-targeting sequence at its N-terminus (residues 1 to 38). CHDH is found on both the outer and inner membranes of mitochondria in resting cells. Upon induction of mitophagy, CHDH accumulates on the outer membrane in a mitochondrial potential-dependent manner. CHDH accumulates on the outer membrane following mitochondrial damage. Topology of CHDH in the mitochondrial membrane and mechanism by which CHDH translocates across the mitochondrial membranes, overview) [Homo sapiens]
Source tissue: HEK-293T cell [Homo sapiens]; HeLa cell [Homo sapiens]; neuronal cell [Mus musculus]; SN4741 cell (dopaminergic cells) [Mus musculus]
Variants: construction of a series of CHDH deletion mutants in HeLa cells. Overexpression of the CHDH-RDDELTA or CHDHFB2DELTA mutants induces colocalization of GFP-LC3 with Mito-RFP as effectively as wild-type CHDH, but the CHDH-FB1DELTA mutant fails to do so. Knockdown of CHDH expression impairs CCCP-induced mitophagy and PARK2/parkin-mediated clearance of mitochondria in mammalian cells, including HeLa cells. Conversely, overexpression of CHDH accelerates PARK2-mediated mitophagy. Overexpression of the FB1 domain only in cytosol reduces CCCP-induced mitochondrial degradation via competitive interaction with SQSTM1 [Homo sapiens]
pH optimum: 8 (assay at) [Homo sapiens]
Temperature optimum: 37 °C (assay at) [Homo sapiens]
Cloning: gene CHDH, recombinant expression of wild-type and truncated mutant enzymes, enzyme overexpression in HeLa cells [Homo sapiens]
Names used: Cdh [Mus musculus]; CHDH [Homo sapiens, Mus musculus]